MNXR202523: reaction in the MetaNetX namespace

Reaction: NADH + (3S)-1-hydroxy-3-methylpentan-2-one + H(+) + NH4(+) = (S)-isoleucinol + NAD(+) + H2O
Mass and charge balanced.
Compounds:
- NADH (MNXM10; chebi:57945), C21H27N7O14P2, charge -2, SMILES NC(=O)C1=CN([C@@H]2O[C@H](COP(=O)([O-])OP(=O)([O-])OC[C@H]3O[C@@H](N4C=NC5=C4N=CN=C5N)[C@H](O)[C@@H]3O)[C@@H](O)[C@H]2O)C=CC1
- (3S)-1-hydroxy-3-methylpentan-2-one (MNXM1379554; chebi:195449), C6H12O2, charge 0, SMILES CC[C@H](C)C(=O)CO
- H(+) (MNXM1; mnx:PROTON), H, charge 1, SMILES [H+]
- NH4(+) (MNXM729302; chebi:28938), H4N, charge 1, SMILES [H][N+]([H])([H])[H]
- (S)-isoleucinol (MNXM1379553; chebi:195448), C6H16NO, charge 1, SMILES CC[C@H](C)[C@H]([NH3+])CO
- NAD(+) (MNXM8; chebi:57540), C21H26N7O14P2, charge -1, SMILES NC(=O)C1=CC=C[N+]([C@@H]2O[C@H](COP(=O)([O-])OP(=O)([O-])OC[C@H]3O[C@@H](N4C=NC5=C4N=CN=C5N)[C@H](O)[C@@H]3O)[C@@H](O)[C@H]2O)=C1
- H2O (WATER; mnx:WATER), H2O, charge 0, SMILES [H]O[H]

The same reaction in each source database:
- Rhea 76807: (S)-isoleucinol + NAD(+) + H2O = (3S)-1-hydroxy-3-methylpentan-2-one + NH4(+) + NADH + H(+)
